Complex: APBB1IP-RAP1A complex
Species: Homo sapiens
Database: CORUM
Description: RIAM preferentially interacted with Rap1-GTP compared to Ras-GTP. The results indicate that RIAM is required for localization of Rap1-GTP at the plasma membrane.
Synonyms: RIAM-Rap1-GTP complex
Functions: plasma membrane; cell adhesion; actin cytoskeleton organization
Cell line: Jurkat T cells, HEK293 cells
Purification: coimmunoprecipitation; pull down
Reference: PMID 15469846

Subunits (2):
- APBB1IP (amyloid beta precursor protein binding family B member 1 interacting protein): Amyloid beta A4 precursor protein-binding family B member 1-interacting protein
- RAP1A (RAP1A, member of RAS oncogene family): Ras-related protein Rap-1A
